SLC35A5 (Homo sapiens): relations recorded in Comparative Toxicogenomics Database
This database curates links between chemicals and genes. Its gene-to-gene pairs are inferred by rule, often only because both genes are linked to the same chemical, so the cited papers may not show a direct effect.

SLC35A5 has its state changed by AQP7 [PMID 11972053, 32406909]; AQP9 [PMID 11972053, 19341753, 32406909]; AS3MT [PMID 28537708, 32406909]; CTSL [PMID 23968587, 32406909]; GSTO1 [PMID 16930657, 32406909]; PNP [PMID 12928150, 19248796, 32406909]; SLCO1B1 [PMID 16479312, 32406909].
SLC35A5 is affected by (-)-epigallocatechin 3-gallate [PMID 22079256]; 2,3,7,8-tetrachlorodibenzodioxine [PMID 17101203]; FR900359 [PMID 37730182]; N(alpha)-methyl-L-tryptophan [PMID 31054353]; Zinc deficiency [PMID 22171008]; aflatoxin B1 [PMID 27153756]; antimycin A [PMID 33512557]; arsenite(3-) [PMID 32406909]; cadmium atom [PMID 35301059]; caffeine [PMID 35688186]; copper(II) sulfate [PMID 19549813]; deguelin [PMID 33512557]; dicrotophos [PMID 28302478]; doxorubicin [PMID 29803840]; fenpyroximate [PMID 33512557]; nickel atom [PMID 23195993]; potassium chromate [PMID 22079256]; tebufenpyrad [PMID 33512557]; urethane [PMID 28818685].
SLC35A5 is in a complex with G3BP1.